Ortholog: TBC1 domain family member 17
KEGG ortholog K19945
Symbol: TBC1D17

[Pathways]
Mitophagy - animal (map04137)

[Functional classification]
KEGG Orthology (KO) > Brite Hierarchies > Protein families: genetic information processing > Membrane trafficking
Membrane trafficking > Exocytosis > Small GTPases and associated proteins > Rab associated proteins

[Genes in model organisms]
Homo sapiens (human): TBC1D17
Mus musculus (house mouse): Tbc1d17
Rattus norvegicus (rat): Tbc1d17
Danio rerio (zebrafish): tbc1d17

[Cross-references]
GO: 0005096 0017137

[References]
Vaibhava V et al. Optineurin mediates a negative regulation of Rab8 by the GTPase-activating protein TBC1D17. J Cell Sci 125:5026-39 (2012) doi:10.1242/jcs.102327
